Regulon: MetR regulon
Organism: Burkholderia glumae BGR1
Source: RegPrecise 3
Regulator type: Transcription factor
Regulation mode: repressor (activator)
Size: 4 genes in 4 operons
Method: comparative genomics reconstruction; positions are relative to the first gene's start codon
Biological process: Methionine biosynthesis
Effector: Homocysteine
Regulator family: LysR
Regulator locus tag: bglu_1g08420, bglu_2g04940
Regulog: MetR - Burkholderia

Regulated operons:
- metR. Site: ATGAAAAATATTCAG at -40 (score 4.7). Genes: metR (bglu_1g08420): Homocysteine-responsive transcriptional regulator of methionine metabolism, LysR family.
- metR. Site: ATGGATTGTTTTCAT at -75 (score 4.8). Genes: metR (bglu_2g04940): Homocysteine-responsive transcriptional regulator of methionine metabolism, LysR family.
- metE. Site: CTGAATATTTTTCAT at -106 (score 4.7). Genes: metE (bglu_1g08430): 5-methyltetrahydropteroyltriglutamate--homocysteine methyltransferase (EC 2.1.1.14).
- metE. Site: ATGAAAACAATCCAT at -87 (score 4.8). Genes: metE (bglu_2g04930): 5-methyltetrahydropteroyltriglutamate--homocysteine methyltransferase (EC 2.1.1.14).
